COMPASS component SPP1
KEGG ortholog K14960
Symbol: CXXC1, SPP1, CPS40

Functional classification:
* KEGG Orthology (KO) > Brite Hierarchies > Protein families: genetic information processing > Transcription factors
* KEGG Orthology (KO) > Brite Hierarchies > Protein families: genetic information processing > Chromosome and associated proteins
* Transcription factors > Eukaryotic type > Zinc finger > CXXC CpG-binding proteins
* Chromosome and associated proteins > Eukaryotic type > Histone modification proteins > HMT complexes > COMPASS/SET1 complex
* Chromosome and associated proteins > Eukaryotic type > Histone modification proteins > HMT complexes > COMPASS/SET1 complex (yeast)

Genes in model organisms:
* Homo sapiens (human): CXXC1
* Mus musculus (house mouse): Cxxc1
* Drosophila melanogaster (fruit fly): CG17440, Cfp1
* Saccharomyces cerevisiae (budding yeast): SPP1
* Rattus norvegicus (rat): Cxxc1
* Danio rerio (zebrafish): cxxc1b, cxxc1a
* Schizosaccharomyces pombe (fission yeast): spf1

References:
* Takahashi YH et al. Regulation of H3K4 trimethylation via Cps40 (Spp1) of COMPASS is monoubiquitination independent: implication for a Phe/Tyr switch by the catalytic domain of Set1. Mol Cell Biol 29:3478-86 (2009) doi:10.1128/MCB.00013-09
* Xu C et al. The structural basis for selective binding of non-methylated CpG islands by the CFP1 CXXC domain. Nat Commun 2:227 (2011) doi:10.1038/ncomms1237
